Relations of Homo sapiens TGFBI in Comparative Toxicogenomics Database, through Pathway Commons
This database curates links between chemicals and genes. Its gene-to-gene pairs are inferred by rule, often only because both genes are linked to the same chemical, so the cited papers may not show a direct effect.

TGFBI changes the state of BID; IL6; ITGAV; JUN; MAPK1; MAPK3; RELA; TNF.
TGFBI controls expression of ATG5; CFTR; ICAM1; SELE; SELP; VCAM1.
TGFBI has its expression controlled by ESR1 [PMID 19059307]; ESR2 [PMID 19059307]; NOG [PMID 27188386]; TGFB1 [PMID 30165855].
TGFBI has its state changed by FLOT1 [PMID 22669515, 25895662]; FLOT2 [PMID 22669515, 25895662]; ITGB5 [PMID 27287417, 29042256].
TGFBI is affected by (-)-epigallocatechin 3-gallate [PMID 22079256]; 17beta-estradiol [PMID 19619570, 30165855, 32145629, 32622090]; 2,3,7,8-tetrachlorodibenzodioxine [PMID 15644576, 19619570, 19933214, 20106945, 21632981, 22262711 and 1 more]; 3,3',4,4',5-pentachlorobiphenyl [PMID 22262711]; 4,4'-sulfonyldiphenol [PMID 34186270]; 5-aza-2'-deoxycytidine [PMID 21856257]; Arsenic [PMID 25304211]; Bisphenol B [PMID 34186270]; N(alpha)-methyl-L-tryptophan [PMID 31054353]; Resveratrol [PMID 25888808]; Vitamin E [PMID 19244175]; all-trans-retinoic acid [PMID 16951191, 21934132, 23830798]; aristolochic acid A [PMID 33212167]; arsenite(3-) [PMID 23974009]; asbestos [PMID 16920672]; benzo[a]pyrene [PMID 27901495]; bis(2-ethylhexyl) phthalate [PMID 31163220]; bisphenol A [PMID 21786754, 26063408, 30903817]; bisphenol F [PMID 34186270]; cadmium atom [PMID 29741670, 31738976]; carbamazepine [PMID 25979313]; chloropicrin [PMID 26352163]; chromium(6+) [PMID 28472532, 30690063]; clothianidin [PMID 31626844]; cobalt dichloride [PMID 22079246].
TGFBI is affected by copper(II) sulfate [PMID 19549813]; cyclosporin A [PMID 27989131]; dabrafenib [PMID 29042256]; dexamethasone [PMID 25047013]; dioxygen [PMID 26516004]; dorsomorphin [PMID 27188386]; doxorubicin [PMID 29385562, 29803840, 30031762]; graphene oxide [PMID 33219560, 33219582]; irinotecan [PMID 18927307]; isovitexin 8-C-beta-glucoside [PMID 26084452]; lead(0) [PMID 19921347]; lipopolysaccharide [PMID 26084452, 27339419, 27887929, 28070326]; luteolin 7-O-neohesperidoside [PMID 26084452]; methylarsonous acid [PMID 22108045]; mitomycin C [PMID 18615204]; ozone [PMID 35430440]; panobinostat [PMID 27188386]; paracetamol [PMID 17562736, 21420995, 25458485, 33387578]; phenylmercury acetate [PMID 26272509, 27188386]; potassium chromate [PMID 22079256, 22714537]; potassium dichromate [PMID 23718831]; raloxifene hydrochloride [PMID 14699072, 19059307]; silicon dioxide [PMID 25895662]; sodium dichromate [PMID 17685462, 24612858]; sunitinib [PMID 31533062].
TGFBI is affected by tamoxifen [PMID 19059307]; trichostatin A [PMID 15901671, 24935251]; triclosan [PMID 30510588]; triterpene [PMID 27287417, 27887929]; valproic acid [PMID 15901671, 24935251].